phosphoribosylaminoimidazolesuccinocarboxamide synthase
Rhea reaction RHEA:22628 (part 3 of 3)

- Rhodococcus opacus (strain B4): purC, Phosphoribosylaminoimidazole-succinocarboxamide synthase (C1AT85; by sequence model)
- Rhodopirellula baltica (strain DSM 10527 / NCIMB 13988 / SH1): purC, Phosphoribosylaminoimidazole-succinocarboxamide synthase (Q7UJ19; by sequence model)
- Rhodospirillum centenum (strain ATCC 51521 / SW): purC, Phosphoribosylaminoimidazole-succinocarboxamide synthase (B6IWP6; by sequence model)
- Rickettsia africae (strain ESF-5): purC, Phosphoribosylaminoimidazole-succinocarboxamide synthase (C3PMR4; by sequence model)
- Rickettsia akari (strain Hartford): purC, Phosphoribosylaminoimidazole-succinocarboxamide synthase (A8GML2; by sequence model)
- Rickettsia bellii (strain OSU 85-389): purC, Phosphoribosylaminoimidazole-succinocarboxamide synthase (A8GVV0; by sequence model)
- Rickettsia bellii (strain RML369-C): purC, Phosphoribosylaminoimidazole-succinocarboxamide synthase (Q1RJ49; by sequence model)
- Rickettsia canadensis (strain McKiel): purC, Phosphoribosylaminoimidazole-succinocarboxamide synthase (A8EXW3; by sequence model)
- Rickettsia conorii (strain ATCC VR-613 / Malish 7): purC, Phosphoribosylaminoimidazole-succinocarboxamide synthase (Q92IX6; by sequence model)
- Rickettsia felis (strain ATCC VR-1525 / URRWXCal2) (Rickettsia azadi): purC, Phosphoribosylaminoimidazole-succinocarboxamide synthase (Q4UML8; by sequence model)
- Rickettsia massiliae (strain Mtu5): purC, Phosphoribosylaminoimidazole-succinocarboxamide synthase (A8F0X7; by sequence model)
- Rickettsia peacockii (strain Rustic): purC, Phosphoribosylaminoimidazole-succinocarboxamide synthase (C4K0X5; by sequence model)
- Rickettsia prowazekii (strain Madrid E): purC, Phosphoribosylaminoimidazole-succinocarboxamide synthase (O05946)
- Rickettsia rickettsii (strain Iowa): purC, Phosphoribosylaminoimidazole-succinocarboxamide synthase (B0BWM7; by sequence model)
- Rickettsia rickettsii (strain Sheila Smith): purC, Phosphoribosylaminoimidazole-succinocarboxamide synthase (A8GR81; by sequence model)
- Rickettsia typhi (strain ATCC VR-144 / Wilmington): purC, Phosphoribosylaminoimidazole-succinocarboxamide synthase (Q68XE9; by sequence model)
- Roseiflexus castenholzii (strain DSM 13941 / HLO8): purC, Phosphoribosylaminoimidazole-succinocarboxamide synthase (A7NKB4; by sequence model)
- Roseiflexus sp. (strain RS-1): purC, Phosphoribosylaminoimidazole-succinocarboxamide synthase (A5UWC5; by sequence model)
- Roseobacter denitrificans (strain ATCC 33942 / OCh 114) (Erythrobacter sp. (strain OCh 114)) (Roseobacter denitrificans): purC, Phosphoribosylaminoimidazole-succinocarboxamide synthase (Q167J5; by sequence model)
- Ruegeria pomeroyi (strain ATCC 700808 / DSM 15171 / DSS-3) (Silicibacter pomeroyi): purC, Phosphoribosylaminoimidazole-succinocarboxamide synthase (Q5LS81; by sequence model)
- Saccharolobus solfataricus (strain ATCC 35092 / DSM 1617 / JCM 11322 / P2) (Sulfolobus solfataricus): purC, Phosphoribosylaminoimidazole-succinocarboxamide synthase (Q9UX20; by sequence model)
- Saccharophagus degradans (strain 2-40 / ATCC 43961 / DSM 17024): purC, Phosphoribosylaminoimidazole-succinocarboxamide synthase (Q21MZ8; by sequence model)
- Saccharopolyspora erythraea (strain ATCC 11635 / DSM 40517 / JCM 4748 / NBRC 13426 / NCIMB 8594 / NRRL 2338): purC, Phosphoribosylaminoimidazole-succinocarboxamide synthase (A4FQI3; by sequence model)
- Salinispora arenicola (strain CNS-205): purC, Phosphoribosylaminoimidazole-succinocarboxamide synthase (A8M3D4; by sequence model)
- Salinispora tropica (strain ATCC BAA-916 / DSM 44818 / JCM 13857 / NBRC 105044 / CNB-440): purC, Phosphoribosylaminoimidazole-succinocarboxamide synthase (A4XB58; by sequence model)
- Salmonella agona (strain SL483): purC, Phosphoribosylaminoimidazole-succinocarboxamide synthase (B5F0L3; by sequence model)
- Salmonella arizonae (strain ATCC BAA-731 / CDC346-86 / RSK2980): purC, Phosphoribosylaminoimidazole-succinocarboxamide synthase (A9MHQ4; by sequence model)
- Salmonella choleraesuis (strain SC-B67): purC, Phosphoribosylaminoimidazole-succinocarboxamide synthase (Q57LM4; by sequence model)
- Salmonella dublin (strain CT_02021853): purC, Phosphoribosylaminoimidazole-succinocarboxamide synthase (B5FQH7; by sequence model)
- Salmonella enteritidis PT4 (strain P125109): purC, Phosphoribosylaminoimidazole-succinocarboxamide synthase (B5R4J4; by sequence model)
- Salmonella gallinarum (strain 287/91 / NCTC 13346): purC, Phosphoribosylaminoimidazole-succinocarboxamide synthase (B5RCV7; by sequence model)
- Salmonella heidelberg (strain SL476): purC, Phosphoribosylaminoimidazole-succinocarboxamide synthase (B4TD62; by sequence model)
- Salmonella newport (strain SL254): purC, Phosphoribosylaminoimidazole-succinocarboxamide synthase (B4T0L4; by sequence model)
- Salmonella paratyphi A (strain AKU_12601): purC, Phosphoribosylaminoimidazole-succinocarboxamide synthase (B5BB18; by sequence model)
- Salmonella paratyphi A (strain ATCC 9150 / SARB42): purC, Phosphoribosylaminoimidazole-succinocarboxamide synthase (Q5PLR9; by sequence model)
- Salmonella paratyphi B (strain ATCC BAA-1250 / SPB7): purC, Phosphoribosylaminoimidazole-succinocarboxamide synthase (A9N2Z5; by sequence model)
- Salmonella paratyphi C (strain RKS4594): purC, Phosphoribosylaminoimidazole-succinocarboxamide synthase (C0PYS1; by sequence model)
- Salmonella schwarzengrund (strain CVM19633): purC, Phosphoribosylaminoimidazole-succinocarboxamide synthase (B4TR59; by sequence model)
- Salmonella typhi: purC, Phosphoribosylaminoimidazole-succinocarboxamide synthase (P65890; by sequence model)
- Salmonella typhimurium (strain LT2 / SGSC1412 / ATCC 700720): purC, Phosphoribosylaminoimidazole-succinocarboxamide synthase (P65889; by sequence model)
- Schizosaccharomyces pombe (strain 972 / ATCC 24843) (Fission yeast): ade7, Phosphoribosylaminoimidazole-succinocarboxamide synthase (Q9UUB4)
- Serratia proteamaculans (strain 568): purC, Phosphoribosylaminoimidazole-succinocarboxamide synthase (A8GHL5; by sequence model)
- Shewanella amazonensis (strain ATCC BAA-1098 / SB2B): purC, Phosphoribosylaminoimidazole-succinocarboxamide synthase (A1S2U5; by sequence model)
- Shewanella baltica (strain OS155 / ATCC BAA-1091): purC, Phosphoribosylaminoimidazole-succinocarboxamide synthase (A3D944; by sequence model)
- Shewanella baltica (strain OS185): purC, Phosphoribosylaminoimidazole-succinocarboxamide synthase (A6WIQ6; by sequence model)
- Shewanella baltica (strain OS195): purC, Phosphoribosylaminoimidazole-succinocarboxamide synthase (A9KZH0; by sequence model)
- Shewanella baltica (strain OS223): purC, Phosphoribosylaminoimidazole-succinocarboxamide synthase (B8E8I2; by sequence model)
- Shewanella denitrificans (strain OS217 / ATCC BAA-1090 / DSM 15013): purC, Phosphoribosylaminoimidazole-succinocarboxamide synthase (Q12JN5; by sequence model)
- Shewanella frigidimarina (strain NCIMB 400): purC, Phosphoribosylaminoimidazole-succinocarboxamide synthase (Q07WS1; by sequence model)
- Shewanella halifaxensis (strain HAW-EB4): purC, Phosphoribosylaminoimidazole-succinocarboxamide synthase (B0TQY6; by sequence model)
- Shewanella oneidensis (strain ATCC 700550 / JCM 31522 / CIP 106686 / LMG 19005 / NCIMB 14063 / MR-1): purC, Phosphoribosylaminoimidazole-succinocarboxamide synthase (Q8EA43; by sequence model)
- Shewanella pealeana (strain ATCC 700345 / ANG-SQ1): purC, Phosphoribosylaminoimidazole-succinocarboxamide synthase (A8H5E7; by sequence model)
- Shewanella piezotolerans (strain WP3 / JCM 13877): purC, Phosphoribosylaminoimidazole-succinocarboxamide synthase (B8CR57; by sequence model)
- Shewanella putrefaciens (strain CN-32 / ATCC BAA-453): purC, Phosphoribosylaminoimidazole-succinocarboxamide synthase (A4Y307; by sequence model)
- Shewanella sp. (strain ANA-3): purC, Phosphoribosylaminoimidazole-succinocarboxamide synthase (A0L1C5; by sequence model)
- Shewanella sp. (strain MR-4): purC, Phosphoribosylaminoimidazole-succinocarboxamide synthase (Q0HEK4; by sequence model)
- Shewanella sp. (strain MR-7): purC, Phosphoribosylaminoimidazole-succinocarboxamide synthase (Q0HZE8; by sequence model)
- Shewanella sp. (strain W3-18-1): purC, Phosphoribosylaminoimidazole-succinocarboxamide synthase (A1RNX8; by sequence model)
- Shigella boydii serotype 18 (strain CDC 3083-94 / BS512): purC, Phosphoribosylaminoimidazole-succinocarboxamide synthase (B2TXQ2; by sequence model)
- Shigella boydii serotype 4 (strain Sb227): purC, Phosphoribosylaminoimidazole-succinocarboxamide synthase (Q31Y15; by sequence model)
- Shigella dysenteriae serotype 1 (strain Sd197): purC, Phosphoribosylaminoimidazole-succinocarboxamide synthase (Q32D90; by sequence model)
- Shigella flexneri: purC, Phosphoribosylaminoimidazole-succinocarboxamide synthase (P0A7E0)
- Shigella flexneri serotype 5b (strain 8401): purC, Phosphoribosylaminoimidazole-succinocarboxamide synthase (Q0T241; by sequence model)
- Shigella sonnei (strain Ss046): purC, Phosphoribosylaminoimidazole-succinocarboxamide synthase (Q3YZ76; by sequence model)
- Shouchella clausii (strain KSM-K16) (Alkalihalobacillus clausii): purC, Phosphoribosylaminoimidazole-succinocarboxamide synthase (Q5WJ89; by sequence model)
- Sinorhizobium fredii (strain NBRC 101917 / NGR234): purC, Phosphoribosylaminoimidazole-succinocarboxamide synthase (C3MD65; by sequence model)
- Sinorhizobium medicae (strain WSM419) (Ensifer medicae): purC, Phosphoribosylaminoimidazole-succinocarboxamide synthase (A6U9L2; by sequence model)
- Sodalis glossinidius (strain morsitans): purC, Phosphoribosylaminoimidazole-succinocarboxamide synthase (Q2NS76; by sequence model)
- Sphingopyxis alaskensis (strain DSM 13593 / LMG 18877 / RB2256) (Sphingomonas alaskensis): purC, Phosphoribosylaminoimidazole-succinocarboxamide synthase (Q1GVL7; by sequence model)
- Staphylococcus aureus (strain COL): purC, Phosphoribosylaminoimidazole-succinocarboxamide synthase (Q5HH18; by sequence model)
- Staphylococcus aureus (strain JH1): purC, Phosphoribosylaminoimidazole-succinocarboxamide synthase (A6U0N4; by sequence model)
- Staphylococcus aureus (strain JH9): purC, Phosphoribosylaminoimidazole-succinocarboxamide synthase (A5IRV3; by sequence model)
- Staphylococcus aureus (strain MRSA252): purC, Phosphoribosylaminoimidazole-succinocarboxamide synthase (Q6GI18; by sequence model)
- Staphylococcus aureus (strain MSSA476): purC, Phosphoribosylaminoimidazole-succinocarboxamide synthase (Q6GAE7; by sequence model)
- Staphylococcus aureus (strain MW2): purC, Phosphoribosylaminoimidazole-succinocarboxamide synthase (P65892; by sequence model)
- Staphylococcus aureus (strain Mu3 / ATCC 700698): purC, Phosphoribosylaminoimidazole-succinocarboxamide synthase (A7X0V7; by sequence model)
- Staphylococcus aureus (strain Mu50 / ATCC 700699): purC, Phosphoribosylaminoimidazole-succinocarboxamide synthase (P65891; by sequence model)
- Staphylococcus aureus (strain N315): purC, Phosphoribosylaminoimidazole-succinocarboxamide synthase (P99064; by sequence model)
- Staphylococcus aureus (strain NCTC 8325 / PS 47): purC, Phosphoribosylaminoimidazole-succinocarboxamide synthase (Q2FZJ3; by sequence model)
- Staphylococcus aureus (strain Newman): purC, Phosphoribosylaminoimidazole-succinocarboxamide synthase (A6QFS5; by sequence model)
- Staphylococcus aureus (strain USA300 / TCH1516): purC, Phosphoribosylaminoimidazole-succinocarboxamide synthase (A8Z1K8; by sequence model)
- Staphylococcus aureus (strain USA300): purC, Phosphoribosylaminoimidazole-succinocarboxamide synthase (Q2FI12; by sequence model)
- Staphylococcus aureus (strain bovine RF122 / ET3-1): purC, Phosphoribosylaminoimidazole-succinocarboxamide synthase (Q2YX57; by sequence model)
- Staphylococcus carnosus (strain TM300): purC, Phosphoribosylaminoimidazole-succinocarboxamide synthase (B9DQ35; by sequence model)
- Staphylococcus epidermidis (strain ATCC 12228 / FDA PCI 1200): purC, Phosphoribosylaminoimidazole-succinocarboxamide synthase (Q8CPP1; by sequence model)
- Staphylococcus epidermidis (strain ATCC 35984 / DSM 28319 / BCRC 17069 / CCUG 31568 / BM 3577 / RP62A): purC, Phosphoribosylaminoimidazole-succinocarboxamide synthase (Q5HQA4; by sequence model)
- Staphylococcus haemolyticus (strain JCSC1435): purC, Phosphoribosylaminoimidazole-succinocarboxamide synthase (Q4L575; by sequence model)
- Staphylococcus saprophyticus subsp. saprophyticus (strain ATCC 15305 / DSM 20229 / NCIMB 8711 / NCTC 7292 / S-41): purC, Phosphoribosylaminoimidazole-succinocarboxamide synthase (Q49WJ0; by sequence model)
- Stenotrophomonas maltophilia (strain K279a): purC, Phosphoribosylaminoimidazole-succinocarboxamide synthase (B2FKM0; by sequence model)
- Stenotrophomonas maltophilia (strain R551-3): purC, Phosphoribosylaminoimidazole-succinocarboxamide synthase (B4SLF7; by sequence model)
- Streptococcus agalactiae serotype III (strain NEM316): purC, Phosphoribosylaminoimidazole-succinocarboxamide synthase (Q8E7X2; by sequence model)
- Streptococcus agalactiae serotype Ia (strain ATCC 27591 / A909 / CDC SS700): purC, Phosphoribosylaminoimidazole-succinocarboxamide synthase (Q3K403; by sequence model)
- Streptococcus agalactiae serotype V (strain ATCC BAA-611 / 2603 V/R): purC, Phosphoribosylaminoimidazole-succinocarboxamide synthase (Q8E2G4; by sequence model)
- Streptococcus equi subsp. equi (strain 4047): purC, Phosphoribosylaminoimidazole-succinocarboxamide synthase (C0MAG2; by sequence model)
- Streptococcus equi subsp. zooepidemicus (strain H70): purC, Phosphoribosylaminoimidazole-succinocarboxamide synthase (C0MCA1; by sequence model)
- Streptococcus equi subsp. zooepidemicus (strain MGCS10565): purC, Phosphoribosylaminoimidazole-succinocarboxamide synthase (B4U5E5; by sequence model)
- Streptococcus gordonii (strain Challis / ATCC 35105 / BCRC 15272 / CH1 / DL1 / V288): purC, Phosphoribosylaminoimidazole-succinocarboxamide synthase (A8AU96; by sequence model)
- Streptococcus mutans serotype c (strain ATCC 700610 / UA159): purC, Phosphoribosylaminoimidazole-succinocarboxamide synthase (Q8DWL6; by sequence model)
- Streptococcus pneumoniae (strain 70585): purC, Phosphoribosylaminoimidazole-succinocarboxamide synthase (C1C9U8; by sequence model)
- Streptococcus pneumoniae (strain ATCC 700669 / Spain 23F-1): purC, Phosphoribosylaminoimidazole-succinocarboxamide synthase (B8ZJM7; by sequence model)
- Streptococcus pneumoniae (strain ATCC BAA-255 / R6): purC, Phosphoribosylaminoimidazole-succinocarboxamide synthase (Q8DRM7; by sequence model)
- Streptococcus pneumoniae (strain Hungary19A-6): purC, Phosphoribosylaminoimidazole-succinocarboxamide synthase (B1I7V1; by sequence model)
- Streptococcus pneumoniae (strain JJA): purC, Phosphoribosylaminoimidazole-succinocarboxamide synthase (C1CBM0; by sequence model)
- Streptococcus pneumoniae (strain P1031): purC, Phosphoribosylaminoimidazole-succinocarboxamide synthase (C1CHV6; by sequence model)
- Streptococcus pneumoniae (strain Taiwan19F-14): purC, Phosphoribosylaminoimidazole-succinocarboxamide synthase (C1CNS2; by sequence model)
- Streptococcus pneumoniae serotype 19F (strain G54): purC, Phosphoribosylaminoimidazole-succinocarboxamide synthase (B5E5J3; by sequence model)
- Streptococcus pneumoniae serotype 2 (strain D39 / NCTC 7466): purC, Phosphoribosylaminoimidazole-succinocarboxamide synthase (Q04N25; by sequence model)
- Streptococcus pneumoniae serotype 4 (strain ATCC BAA-334 / TIGR4): purC, Phosphoribosylaminoimidazole-succinocarboxamide synthase (Q07296)
- Streptococcus pyogenes serotype M1: purC, Phosphoribosylaminoimidazole-succinocarboxamide synthase (Q9A1Z3; by sequence model)
- Streptococcus pyogenes serotype M18 (strain MGAS8232): purC, Phosphoribosylaminoimidazole-succinocarboxamide synthase (Q8P315; by sequence model)
- Streptococcus pyogenes serotype M3 (strain ATCC BAA-595 / MGAS315): purC, Phosphoribosylaminoimidazole-succinocarboxamide synthase (P0DD56; by sequence model)
- Streptococcus pyogenes serotype M3 (strain SSI-1): purC, Phosphoribosylaminoimidazole-succinocarboxamide synthase (P0DD57; by sequence model)
- Streptococcus pyogenes serotype M6 (strain ATCC BAA-946 / MGAS10394): purC, Phosphoribosylaminoimidazole-succinocarboxamide synthase (Q5XEF7; by sequence model)
- Streptococcus sanguinis (strain SK36): purC, Phosphoribosylaminoimidazole-succinocarboxamide synthase (A3CJZ1; by sequence model)
- Streptococcus thermophilus (strain ATCC BAA-250 / LMG 18311): purC, Phosphoribosylaminoimidazole-succinocarboxamide synthase (Q5M6J8; by sequence model)
- Streptococcus thermophilus (strain ATCC BAA-491 / LMD-9): purC, Phosphoribosylaminoimidazole-succinocarboxamide synthase (Q03N01; by sequence model)
- Streptococcus thermophilus (strain CNRZ 1066): purC, Phosphoribosylaminoimidazole-succinocarboxamide synthase (Q5M206; by sequence model)
- Streptococcus uberis (strain ATCC BAA-854 / 0140J): purC, Phosphoribosylaminoimidazole-succinocarboxamide synthase (B9DSR1; by sequence model)
- Streptomyces avermitilis (strain ATCC 31267 / DSM 46492 / JCM 5070 / NBRC 14893 / NCIMB 12804 / NRRL 8165 / MA-4680): purC, Phosphoribosylaminoimidazole-succinocarboxamide synthase (Q82FV6; by sequence model)
- Streptomyces coelicolor (strain ATCC BAA-471 / A3(2) / M145): purC, Phosphoribosylaminoimidazole-succinocarboxamide synthase (Q9RKL1; by sequence model)
- Streptomyces griseus subsp. griseus (strain JCM 4626 / CBS 651.72 / NBRC 13350 / KCC S-0626 / ISP 5235): purC, Phosphoribosylaminoimidazole-succinocarboxamide synthase (B1VR40; by sequence model)
- Sulfolobus acidocaldarius (strain ATCC 33909 / DSM 639 / JCM 8929 / NBRC 15157 / NCIMB 11770): purC, Phosphoribosylaminoimidazole-succinocarboxamide synthase (Q4J8G0; by sequence model)
- Sulfurimonas denitrificans (strain ATCC 33889 / DSM 1251) (Thiomicrospira denitrificans (strain ATCC 33889 / DSM 1251)): purC, Phosphoribosylaminoimidazole-succinocarboxamide synthase (Q30TB0; by sequence model)
- Sulfurisphaera tokodaii (strain DSM 16993 / JCM 10545 / NBRC 100140 / 7) (Sulfolobus tokodaii): purC, Phosphoribosylaminoimidazole-succinocarboxamide synthase (Q970V9; by sequence model)
- Synechococcus sp. (strain CC9311): purC, Phosphoribosylaminoimidazole-succinocarboxamide synthase (Q0I808; by sequence model)
- Synechococcus sp. (strain CC9605): purC, Phosphoribosylaminoimidazole-succinocarboxamide synthase (Q3AHS3; by sequence model)
- Synechococcus sp. (strain CC9902): purC, Phosphoribosylaminoimidazole-succinocarboxamide synthase (Q3AZF6; by sequence model)
- Synechococcus sp. (strain JA-2-3B'a(2-13)) (Cyanobacteria bacterium Yellowstone B-Prime): purC, Phosphoribosylaminoimidazole-succinocarboxamide synthase (Q2JKP0; by sequence model)
- Synechococcus sp. (strain JA-3-3Ab) (Cyanobacteria bacterium Yellowstone A-Prime): purC, Phosphoribosylaminoimidazole-succinocarboxamide synthase (Q2JXL8; by sequence model)
- Synechococcus sp. (strain WH7803): purC, Phosphoribosylaminoimidazole-succinocarboxamide synthase (A5GN71; by sequence model)
- Synechocystis sp. (strain ATCC 27184 / PCC 6803 / Kazusa): purC, Phosphoribosylaminoimidazole-succinocarboxamide synthase (P73471)
- Syntrophobacter fumaroxidans (strain DSM 10017 / MPOB): purC, Phosphoribosylaminoimidazole-succinocarboxamide synthase (A0LHQ3; by sequence model)
- Syntrophotalea carbinolica (strain DSM 2380 / NBRC 103641 / GraBd1) (Pelobacter carbinolicus): purC, Phosphoribosylaminoimidazole-succinocarboxamide synthase (Q3A5Q6; by sequence model)
- Thermoanaerobacter pseudethanolicus (strain ATCC 33223 / 39E) (Clostridium thermohydrosulfuricum): purC, Phosphoribosylaminoimidazole-succinocarboxamide synthase (B0KBQ8; by sequence model)
- Thermoanaerobacter sp. (strain X514): purC, Phosphoribosylaminoimidazole-succinocarboxamide synthase (B0K3Q1; by sequence model)
- Thermobifida fusca (strain YX): purC, Phosphoribosylaminoimidazole-succinocarboxamide synthase (Q47KH4; by sequence model)
- Thermococcus kodakarensis (strain ATCC BAA-918 / JCM 12380 / KOD1) (Pyrococcus kodakaraensis (strain KOD1)): purC, Phosphoribosylaminoimidazole-succinocarboxamide synthase (Q5JFN5; by sequence model)
- Thermococcus sibiricus (strain DSM 12597 / MM 739): purC, Phosphoribosylaminoimidazole-succinocarboxamide synthase (C6A0I8; by sequence model)
- Thermodesulfovibrio yellowstonii (strain ATCC 51303 / DSM 11347 / YP87): purC, Phosphoribosylaminoimidazole-succinocarboxamide synthase (B5YFN3; by sequence model)
- Thermoplasma acidophilum (strain ATCC 25905 / DSM 1728 / JCM 9062 / NBRC 15155 / AMRC-C165): purC, Phosphoribosylaminoimidazole-succinocarboxamide synthase (Q9HLC0; by sequence model)
- Thermoplasma volcanium (strain ATCC 51530 / DSM 4299 / JCM 9571 / NBRC 15438 / GSS1): purC, Phosphoribosylaminoimidazole-succinocarboxamide synthase (Q978V1; by sequence model)
- Thermosynechococcus vestitus (strain NIES-2133 / IAM M-273 / BP-1): purC, Phosphoribosylaminoimidazole-succinocarboxamide synthase (Q8DIT5; by sequence model)
- Thermotoga maritima (strain ATCC 43589 / DSM 3109 / JCM 10099 / NBRC 100826 / MSB8): purC, Phosphoribosylaminoimidazole-succinocarboxamide synthase (Q9X0X0)
- Thermotoga petrophila (strain ATCC BAA-488 / DSM 13995 / JCM 10881 / RKU-1): purC, Phosphoribosylaminoimidazole-succinocarboxamide synthase (A5IMW3; by sequence model)
- Thermotoga sp. (strain RQ2): purC, Phosphoribosylaminoimidazole-succinocarboxamide synthase (B1LCA5; by sequence model)
- Thioalkalivibrio sulfidiphilus (strain HL-EbGR7): purC, Phosphoribosylaminoimidazole-succinocarboxamide synthase (B8GP39; by sequence model)
- Trichlorobacter lovleyi (strain ATCC BAA-1151 / DSM 17278 / SZ) (Geobacter lovleyi): purC, Phosphoribosylaminoimidazole-succinocarboxamide synthase (B3E940; by sequence model)
- Trichodesmium erythraeum (strain IMS101): purC, Phosphoribosylaminoimidazole-succinocarboxamide synthase (Q10VV0; by sequence model)
- Trichormus variabilis (strain ATCC 29413 / PCC 7937) (Anabaena variabilis): purC, Phosphoribosylaminoimidazole-succinocarboxamide synthase (Q3MH17; by sequence model)
- Tropheryma whipplei (strain TW08/27) (Whipple's bacillus): purC, Phosphoribosylaminoimidazole-succinocarboxamide synthase (Q83IB9; by sequence model)
- Tropheryma whipplei (strain Twist) (Whipple's bacillus): purC, Phosphoribosylaminoimidazole-succinocarboxamide synthase (Q83GX1; by sequence model)
- Vibrio atlanticus (strain LGP32) (Vibrio splendidus (strain Mel32)): purC, Phosphoribosylaminoimidazole-succinocarboxamide synthase (B7VMT0; by sequence model)
- Vibrio campbellii (strain ATCC BAA-1116): purC, Phosphoribosylaminoimidazole-succinocarboxamide synthase (A7MVN0; by sequence model)
- Vibrio cholerae serotype O1 (strain ATCC 39315 / El Tor Inaba N16961): purC, Phosphoribosylaminoimidazole-succinocarboxamide synthase (Q9KSR6; by sequence model)
- Vibrio parahaemolyticus serotype O3:K6 (strain RIMD 2210633): purC, Phosphoribosylaminoimidazole-succinocarboxamide synthase (Q87Q87; by sequence model)
- Vibrio vulnificus (strain CMCP6): purC, Phosphoribosylaminoimidazole-succinocarboxamide synthase (Q8D915; by sequence model)
- Vibrio vulnificus (strain YJ016): purC, Phosphoribosylaminoimidazole-succinocarboxamide synthase (Q7MLF9; by sequence model)
- Vigna aconitifolia (Moth bean) (Phaseolus aconitifolius): PUR7, Phosphoribosylaminoimidazole-succinocarboxamide synthase, chloroplastic (Q07463)
- Wigglesworthia glossinidia brevipalpis: purC, Phosphoribosylaminoimidazole-succinocarboxamide synthase (Q8D2M4; by sequence model)
- Williopsis jadinii (Torula yeast) (Cyberlindnera jadinii): ADE1, Phosphoribosylaminoimidazole-succinocarboxamide synthase (P50124)
- Wolbachia pipientis subsp. Culex pipiens (strain wPip): purC, Phosphoribosylaminoimidazole-succinocarboxamide synthase (B3CM64; by sequence model)
- Wolbachia pipientis wMel: purC, Phosphoribosylaminoimidazole-succinocarboxamide synthase (Q73GD4; by sequence model)
- Wolbachia sp. subsp. Brugia malayi (strain TRS): purC, Phosphoribosylaminoimidazole-succinocarboxamide synthase (Q5GT56; by sequence model)
- Wolbachia sp. subsp. Drosophila simulans (strain wRi): purC, Phosphoribosylaminoimidazole-succinocarboxamide synthase (C0R444; by sequence model)
- Wolinella succinogenes (strain ATCC 29543 / DSM 1740 / CCUG 13145 / JCM 31913 / LMG 7466 / NCTC 11488 / FDC 602W) (Vibrio succinogenes): purC, Phosphoribosylaminoimidazole-succinocarboxamide synthase (Q7M9X5; by sequence model)
- Xanthomonas campestris pv. campestris (strain 8004): purC, Phosphoribosylaminoimidazole-succinocarboxamide synthase (Q4UZH5; by sequence model)
- Xanthomonas campestris pv. campestris (strain ATCC 33913 / DSM 3586 / NCPPB 528 / LMG 568 / P 25): purC, Phosphoribosylaminoimidazole-succinocarboxamide synthase (Q8PD87; by sequence model)
- Xanthomonas campestris pv. campestris (strain B100): purC, Phosphoribosylaminoimidazole-succinocarboxamide synthase (B0RMY6; by sequence model)
- Xanthomonas citri pv. citri (strain 306): purC, Phosphoribosylaminoimidazole-succinocarboxamide synthase (Q8PQ58; by sequence model)
- Xanthomonas euvesicatoria pv. vesicatoria (strain 85-10) (Xanthomonas campestris pv. vesicatoria): purC, Phosphoribosylaminoimidazole-succinocarboxamide synthase (Q3BYD2; by sequence model)
- Xanthomonas oryzae pv. oryzae (strain KACC10331 / KXO85): purC, Phosphoribosylaminoimidazole-succinocarboxamide synthase (Q5GVG5; by sequence model)
- Xanthomonas oryzae pv. oryzae (strain MAFF 311018): purC, Phosphoribosylaminoimidazole-succinocarboxamide synthase (Q2NYP3; by sequence model)
- Xanthomonas oryzae pv. oryzae (strain PXO99A): purC, Phosphoribosylaminoimidazole-succinocarboxamide synthase (B2SM33; by sequence model)
- Xylella fastidiosa (strain 9a5c): purC, Phosphoribosylaminoimidazole-succinocarboxamide synthase (Q9PGU3; by sequence model)
- Xylella fastidiosa (strain M12): purC, Phosphoribosylaminoimidazole-succinocarboxamide synthase (B0U1N3; by sequence model)
- Xylella fastidiosa (strain M23): purC, Phosphoribosylaminoimidazole-succinocarboxamide synthase (B2I6R9; by sequence model)
- Xylella fastidiosa (strain Temecula1 / ATCC 700964): purC, Phosphoribosylaminoimidazole-succinocarboxamide synthase (Q87EX9; by sequence model)
- Yersinia enterocolitica serotype O:8 / biotype 1B (strain NCTC 13174 / 8081): purC, Phosphoribosylaminoimidazole-succinocarboxamide synthase (A1JL09; by sequence model)
- Yersinia pestis: purC, Phosphoribosylaminoimidazole-succinocarboxamide synthase (Q8ZCD2; by sequence model)
- Yersinia pestis (strain Pestoides F): purC, Phosphoribosylaminoimidazole-succinocarboxamide synthase (A4TMM9; by sequence model)
- Yersinia pestis bv. Antiqua (strain Angola): purC, Phosphoribosylaminoimidazole-succinocarboxamide synthase (A9R2H1; by sequence model)
- Yersinia pestis bv. Antiqua (strain Antiqua): purC, Phosphoribosylaminoimidazole-succinocarboxamide synthase (Q1C5Q7; by sequence model)
- Yersinia pestis bv. Antiqua (strain Nepal516): purC, Phosphoribosylaminoimidazole-succinocarboxamide synthase (Q1CK24; by sequence model)
- Yersinia pseudotuberculosis serotype I (strain IP32953): purC, Phosphoribosylaminoimidazole-succinocarboxamide synthase (Q668F9; by sequence model)
- Yersinia pseudotuberculosis serotype IB (strain PB1/+): purC, Phosphoribosylaminoimidazole-succinocarboxamide synthase (B2K993; by sequence model)
- Yersinia pseudotuberculosis serotype O:1b (strain IP 31758): purC, Phosphoribosylaminoimidazole-succinocarboxamide synthase (A7FG51; by sequence model)
- Yersinia pseudotuberculosis serotype O:3 (strain YPIII): purC, Phosphoribosylaminoimidazole-succinocarboxamide synthase (B1JSG7; by sequence model)
- Zymomonas mobilis subsp. mobilis (strain ATCC 31821 / ZM4 / CP4): purC, Phosphoribosylaminoimidazole-succinocarboxamide synthase (Q5NNN4; by sequence model)

Literature: PMID:13672967, PMID:15641804, PMID:3036807, PMID:6365889, PMID:1691501, PMID:10757766
